Polysaccharides degradation in Streptomyces coelicolor A3(2)
Subsystem of Sco-GEM, a genome-scale metabolic model of Streptomyces coelicolor A3(2). It holds 3 reactions and 1 gene.
The model file names no subsystems; reactions are grouped by the subsystem or pathway that their identifiers have in BiGG, VMH, KEGG or MetaCyc, so a group may be only a fragment of its pathway.

- Cellulose (chain length 500 glc_D assumed) [extracellular] + 499 H2O [cytoplasm] -> 250 Cellobiose [extracellular]. Cellulose degradation (extracellular), encoded by SCO6548.
- Chitin monomer [extracellular] + H2O [cytoplasm] <-> N-Acetyl-D-glucosamine [extracellular] + H+ [extracellular]. Chitin degradation (chitinase), no gene assigned.
- 527 H2O [cytoplasm] + Xylan (Oat spelt) [extracellular] -> 528 D-Xylose [extracellular]. Xylan degradation (extracellular), no gene assigned.